Peptidoglycan biosynthesis in Salmonella gallinarum (strain 287/91 / NCTC 13346)

Class: Cell wall biogenesis

Member: Phospho-N-acetylmuramoyl-pentapeptide-transferase, gene mraY (SG0126), UniProt B5RH61, EC 2.7.8.13
  UDP-N-acetyl-alpha-D-muramoyl-L-alanyl-gamma-D-glutamyl-meso-2,6-diaminopimeloyl-D-alanyl-D-alanine + di-trans,octa-cis-undecaprenyl phosphate = di-trans,octa-cis-undecaprenyl diphospho-N-acetyl-alpha-D-muramoyl-L-alanyl-D-glutamyl-meso-2,6-diaminopimeloyl-D-alanyl-D-alanine + UMP [RHEA:28386]
  Cofactors: Mg(2+)
  Location: Cell inner membrane; Multi-pass membrane protein
  Function: Catalyzes the initial step of the lipid cycle reactions in the biosynthesis of the cell wall peptidoglycan: transfers peptidoglycan precursor phospho-MurNAc-pentapeptide from UDP-MurNAc-pentapeptide onto the lipid carrier undecaprenyl phosphate, yielding undecaprenyl-pyrophosphoryl-MurNAc-pentapeptide, known as lipid I.
  Evidence for the pathway: by sequence model
Member: Biosynthetic peptidoglycan transglycosylase, gene mtgA (SG3216), UniProt B5RES4, EC 2.4.99.28
  [GlcNAc-(1->4)-Mur2Ac(oyl-L-Ala-gamma-D-Glu-L-Lys-D-Ala-D-Ala)](n)-di-trans,octa-cis-undecaprenyl diphosphate + beta-D-GlcNAc-(1->4)-Mur2Ac(oyl-L-Ala-gamma-D-Glu-L-Lys-D-Ala-D-Ala)-di-trans,octa-cis-undecaprenyl diphosphate = [GlcNAc-(1->4)-Mur2Ac(oyl-L-Ala-gamma-D-Glu-L-Lys-D-Ala-D-Ala)](n+1)-di-trans,octa-cis-undecaprenyl diphosphate + di-trans,octa-cis-undecaprenyl diphosphate + H(+) [RHEA:23708]
  Location: Cell inner membrane; Single-pass membrane protein
  Evidence for the pathway: by sequence model
Member: UDP-N-acetylglucosamine 1-carboxyvinyltransferase, gene murA (SG3197), UniProt B5REQ5, EC 2.5.1.7
  phosphoenolpyruvate + UDP-N-acetyl-alpha-D-glucosamine = UDP-N-acetyl-3-O-(1-carboxyvinyl)-alpha-D-glucosamine + phosphate [RHEA:18681]
  Location: Cytoplasm
  Evidence for the pathway: by sequence model
Member: UDP-N-acetylmuramate--L-alanine ligase, gene murC (SG0130), UniProt B5RH65, EC 6.3.2.8
  UDP-N-acetyl-alpha-D-muramate + L-alanine + ATP = UDP-N-acetyl-alpha-D-muramoyl-L-alanine + ADP + phosphate + H(+) [RHEA:23372]
  Location: Cytoplasm
  Function: Cell wall formation.
  Evidence for the pathway: by sequence model
Member: UDP-N-acetylglucosamine--N-acetylmuramyl-(pentapeptide) pyrophosphoryl-undecaprenol N-acetylglucosamine transferase, gene murG (SG0129), UniProt B5RH64, EC 2.4.1.227
  di-trans,octa-cis-undecaprenyl diphospho-N-acetyl-alpha-D-muramoyl-L-alanyl-D-glutamyl-meso-2,6-diaminopimeloyl-D-alanyl-D-alanine + UDP-N-acetyl-alpha-D-glucosamine = di-trans,octa-cis-undecaprenyl diphospho-[N-acetyl-alpha-D-glucosaminyl-(1->4)]-N-acetyl-alpha-D-muramoyl-L-alanyl-D-glutamyl-meso-2,6-diaminopimeloyl-D-alanyl-D-alanine + UDP + H(+) [RHEA:31227]
  Location: Cell inner membrane; Peripheral membrane protein; Cytoplasmic side
  Evidence for the pathway: by sequence model
Member: Glutamate racemase, gene murI (SG3285), UniProt B5REZ1, EC 5.1.1.3
  L-glutamate = D-glutamate [RHEA:12813]
  Function: Provides the (R)-glutamate required for cell wall biosynthesis.
  Evidence for the pathway: by sequence model
